Resting Tremor
Organism: Homo sapiens
Source: DisGeNet, disease

Members (9):
ACHE, ADORA2A, ADRB2, ATP7A, CHRM4, CYP2D6, HTR1A, SCN8A, TRH